The Peptide Translocating Syndecan (Syndecan) Family (TC 9.A.35)
============================================================

Transporter Classification Database family. Class 9: Incompletely Characterized Transport Systems; subclass 9.A: Recognized transporters of unknown biochemical mechanism. 7 transport systems.

9.A.35.1.1  Syndecan-4 of 198 aas. Cell surface proteoglycan that bears heparan sulfate. Regulates exosome biogenesis in concert with SDCBP and PDCD6IP. The syndecan-syntenin-ALIX complex plays a role in membrane transport and signalling processes (Baietti et al. 2012). ESCRT-to-membrane coupling via ALIX/syntenin/syndecan-4 is required for completion of cytokinesis (Addi et al. 2020). Plays a role in SARS-CoV2 entry (see family description) (Hudák et al. 2021).
  Example: Syndecan-4 of Homo sapiens (P31431) [Animals]
  Protein: SDC4 (P31431) - Syndecan-4 - Homo sapiens (Human) - 1 TMS - Membrane / Single-pass type I membrane protein
  Structures: 1EJP, 1EJQ, 1OBY, 1YBO
  OMIM: 600017
  PMIDs: 1500433, 7916598, 8797100, 11780052, 15489334, 16007225, 18083107, 19534553, 11456484, 12842047, 16533050
  Pfam: PF01034

9.A.35.1.2  Syndecan-1 of 310 aas and 2 TMSs, N- and C-terminal. The binding of cytokines and growth factors to heparan sulfate (HS) chains on proteoglycans generates gradients that control development and regulate wound healing. Syndecan-1 (sdc1) is an integral membrane HS proteoglycan. Its structure allows it to bind with cytosolic, transmembrane, and extracellular matrix (ECM) proteins. It plays important roles in mediating key events during wound healing because it regulates a number of important processes, including cell adhesion, cell migration, endocytosis, exosome formation, and fibrosis (Stepp et al. 2015). Syndecan-1 mediates sorting of soluble lipoprotein lipase into sphingomyelin-rich membranes in the golgi apparatus (Sundberg et al. 2019). The structural characteristics, shedding process, and nuclear translocation of SDC-1 have been reviewed (Guo et al. 2021).
  Example: Syndecan-1 of Homo sapiens [Animals]
  Substrates: peptide
  Protein: SDC1 (P18827) - Syndecan-1 - Homo sapiens (Human) - 1 TMS - Membrane / Single-pass type I membrane protein
  Structures: 4GVC, 4GVD, 6EJE

9.A.35.1.3  Uncharacterized protein of 220 aas and 2 TMSs.
  Example: UP of Coptotermes formosanus (Formosan subterranean termite)
  Protein: GFG32854.1 - hypothetical protein Cfor_03852 - Coptotermes formosanus - 2 TMS

9.A.35.1.4  Syndecan-3 of 346 aas and 1 TMS, near the C-terminus.
  Example: Syndecan-3 of Globicephala melas (long-finned pilot whale)
  Protein: XP_030727702.1 - syndecan-3 - Globicephala melas - 1 TMS

9.A.35.1.5  Uncharacterized protein of 488 aas and 1 TMS
  Example: UP of Trichogramma brassicae
  Protein: CAB0037514.1 - unnamed protein product - Trichogramma brassicae - 1 TMS

9.A.35.1.6  Uncharacterized protein of 248 aas and 1 TMS.
  Example: UP of Didymodactylos carnosus
  Protein: CAF0919544.1 - unnamed protein product - Didymodactylos carnosus - 1 TMS

9.A.35.1.7  Syndecan-1, SDN-1, of 287 aas and 1 C-terminal TMS. SDN-1 controls a somatic TRP calcium channel and governs calcium-dependent binding of an AP-2 transcription factor (APTF-2) to the glp-1 promoter. SDN-1 signaling promotes GLP-1 expression and mitotic germ cell fate. Thus, SDN-1 is a putative communication nexus between the germline and its somatic environment to control germ cell fate decisions (Gopal et al. 2021).
  Example: SDN-1 of Caenorhabditis elegans
  Protein: sdn-1 (Q8I4H9) - Syndecan - Caenorhabditis elegans - 1 TMS - Membrane / Single-pass type I membrane protein